A KEGG ortholog group

[Pathways]
* Peptidoglycan biosynthesis (map00550)
* Metabolic pathways (map01100)
* beta-Lactam resistance (map01501)

[Functional classification]
* KEGG Orthology (KO) > Brite Hierarchies > Protein families: metabolism > Glycosyltransferases
* KEGG Orthology (KO) > Brite Hierarchies > Protein families: metabolism > Peptidoglycan biosynthesis and degradation proteins
* Enzymes > 2. Transferases > 2.4  Glycosyltransferases > 2.4.99  Transferring other glycosyl groups > 2.4.99.28  peptidoglycan glycosyltransferase
* Enzymes > 3. Hydrolases > 3.4  Acting on peptide bonds (peptidases) > 3.4.16  Serine-type carboxypeptidases > 3.4.16.4  serine-type D-Ala-D-Ala carboxypeptidase
* Glycosyltransferases > Polysaccharide > Bacterial polysaccharide (excluding LPS)
* Peptidoglycan biosynthesis and degradation proteins > Peptidoglycan biosynthesis and degradation > Glycosyltransferase/DD-Transpeptidase (Class A PBP)

The ortholog described above: penicillin-binding protein 2A
KEGG ortholog K12555
Symbol: pbp2A
EC: 2.4.99.28, 3.4.16.4

[Genes in model organisms]
* Bacillus subtilis subsp. subtilis 168: pbpF

[Cross-references]
* COG: COG0744
* GO: 0008658 0008955 0009002
* CAZy: GT51

[References]
* Popham DL and Setlow P. Cloning, nucleotide sequence, and regulation of the Bacillus subtilis pbpF gene, which codes for a putative class A high-molecular-weight penicillin-binding protein. J Bacteriol 175:4870-6 (1993) PMID:8335642
